Drug group: JAK inhibitor
KEGG drug group DG02020

[Class]
  Anti-inflammatory
  DG01985  Disease modifying anti-rheumatic drug (DMARD)

[Members]
  Ruxolitinib
  D09959  Ruxolitinib (USAN/INN)
  D09960  Ruxolitinib phosphate (JAN/USAN)  <JP/US>
  Fedratinib
  D10630  Fedratinib (USAN/INN)
  D11296  Fedratinib hydrochloride (USAN); Fedratinib hydrochloride hydrate (JAN)  <JP/US>
  D11768  Pacritinib (USAN/INN)  <US>
  Momelotinib
  D10315  Momelotinib (USAN/INN)
  D10358  Momelotinib dihydrochloride (USAN)
  D10889  Momelotinib hydrochloride hydrate (JAN)  <JP/US>
  Tofacitinib
  D09970  Tofacitinib (USAN)
  D09783  Tofacitinib citrate (JAN/USAN)  <JP/US>
  D10308  Baricitinib (JAN/USAN/INN)  <JP/US>
  Upadacitinib
  D10994  Upadacitinib (USAN/INN)
  D10995  Upadacitinib tartrate (USAN)
  D11048  Upadacitinib hydrate (JAN)  <JP/US>
  Filgotinib
  D10871  Filgotinib (USAN/INN)
  D10872  Filgotinib hydrochloride (USAN)
  D11106  Filgotinib maleate (JAN/USAN)  <JP>
  Itacitinib
  D10944  Itacitinib (USAN/INN)
  D10945  Itacitinib adipate (JAN/USAN)
  Peficitinib
  D10653  Peficitinib (USAN/INN)
  D10721  Peficitinib hydrobromide (JAN/USAN)  <JP>
  D11970  Ritlecitinib tosylate (USAN); Ritlecitinib tosilate (JAN)  <JP/US>
  D11400  Abrocitinib (JAN/USAN)  <JP/US>
  D11046  Delgocitinib (JAN/USAN/INN)  <JP/US>
  Oclacitinib
  D10141  Oclacitinib (USAN)
  D10142  Oclacitinib maleate (USAN)
  Brepocitinib
  D11537  Brepocitinib (USAN)
  D11538  Brepocitinib tosylate (USAN)  <US>
  Zotiraciclib
  D11599  Zotiraciclib (USAN)
  D11600  Zotiraciclib citrate (USAN)
  Gusacitinib
  D11676  Gusacitinib (USAN/INN)
  D11677  Gusacitinib hydrochloride (USAN)
  Deuruxolitinib
  D11866  Deuruxolitinib (USAN)
  D11867  Deuruxolitinib phosphate (USAN)  <US>
  Ivarmacitinib
  D12211  Ivarmacitinib (USAN)
  D12212  Ivarmacitinib sulfate (USAN)
  Povorcitinib
  D12575  Povorcitinib (USAN/INN)
  D12576  Povorcitinib phosphate (JAN/USAN)
  Londamocitinib
  D13040  Londamocitinib (USAN/INN)
  D13041  Londamocitinib xinafoate (USAN)
  D10365  Gandotinib (USAN/INN)
  D10585  Decernotinib (USAN/INN)
  D10728  Solcitinib (USAN/INN)
  D12118  Nezulcitinib (USAN)
  D12502  Golidocitinib (USAN/INN)
  D12786  Lepzacitinib (USAN)
  D12993  Frevecitinib (USAN/INN)
